Reaction: eugenol + O2 = H2O2 + (E)-coniferol
Not balanced or not checked.
Compounds:
- eugenol (MNXM3594; chebi:4917), C10H12O2, charge 0, SMILES C=CCC1=CC(OC)=C(O)C=C1
- O2 (MNXM735438; chebi:15379), O2, charge 0, SMILES O=O
- H2O2 (MNXM732620; chebi:16240), H2O2, charge 0, SMILES [H]OO[H]
- (E)-coniferol (MNXM880; chebi:17745), C10H12O3, charge 0, SMILES COC1=CC(/C=C/CO)=CC=C1O

The same reaction in each source database:
- SABIO-RK: O2 + Eugenol = H2O2 + Coniferyl alcohol

Names: vanillyl-alcohol oxidase
EC numbers: 1.1.3.38 (vanillyl-alcohol oxidase)
Source identifiers: SABIO-RK 9657
MetaNetX MNXR133884
